Organism: Homo sapiens
EC: 1.-.-.-, 1.11.1.-, 1.6.3.1
Location: Multi-pass membrane protein; Apical cell membrane
General function: Involved in calcium ion binding
Specific function: Generates hydrogen peroxide which is required for the activity of thyroid peroxidase/TPO and lactoperoxidase/LPO. Plays a role in thyroid hormones synthesis and lactoperoxidase-mediated antimicrobial defense at the surface of mucosa. May have its own peroxidase activity through its N-terminal peroxidase-like domain.
Domains: An_peroxidase (PF03098), FAD_binding_8 (PF08022), Ferric_reduct (PF01794), NAD_binding_6 (PF08030), efhand (PF00036), EF_hand_5 (PF13499)

## Reactions
NAD(P)H+Oxygen = NAD(P)(+) + Hydrogen peroxide (experimental data)

## Associated metabolites
Calcium; FAD; NAD; NADPH; Hydrogen peroxide; Oxygen

## Pathways
thyroid hormone biosynthesis; Thyroid hormone synthesis (SMP00716); Tyrosine metabolism (map00350)

## Gene Ontology
Biological process: thyroid hormone generation; superoxide anion generation; hormone biosynthetic process; cytokine-mediated signaling pathway; cuticle development; hydrogen peroxide biosynthetic process; hydrogen peroxide catabolic process; response to cAMP
Cellular component: apical plasma membrane; integral to membrane
Component: intrinsic to membrane; integral to membrane; membrane part; cell part
Function: cation binding; metal ion binding; binding; catalytic activity; transition metal ion binding; nucleoside binding; purine nucleoside binding; adenyl nucleotide binding; electron carrier activity; peroxidase activity; ion binding; iron ion binding; calcium ion binding; fad or fadh2 binding; antioxidant activity; heme binding; oxidoreductase activity
Molecular function: NADP binding; calcium ion binding; heme binding; NAD(P)H oxidase activity; peroxidase activity
Process: response to oxidative stress; response to stimulus; metabolic process; response to stress; oxidation reduction

## References
PMID 14702039, PMID 15489334, PMID 16572171, PMID 15561711, PMID 10806195, PMID 11514595, PMID 11822874, PMID 12824283, PMID 15210697, PMID 15972824, PMID 16111680

Protein: Dual oxidase 1 (gene DUOX1, UniProt Q9NRD9, HMDBP07070, locus 15q15.3); also called Large NOX 1, Long NOX 1, NADPH thyroid oxidase 1, Thyroid oxidase 1